A KEGG ortholog group

## Functional classification
  KEGG Orthology (KO) > Brite Hierarchies > Protein families: signaling and cellular processes > Transporters
  KEGG Orthology (KO) > Brite Hierarchies > Protein families: signaling and cellular processes > Secretion system
  Transporters > Other transporters > Pores ion channels
  Secretion system > Type V secretion system > Autotransporter-1 (AT-1) family

Name of this ortholog: putative surface-exposed virulence protein
KEGG ortholog K12516
Symbol: bigA

## Cross-references
  TC: 1.B.12.5.5

## References
  Lauri A et al. Comprehensive analysis of Salmonella sequence polymorphisms and development of a LDR-UA assay for the detection and characterization of selected serotypes. Appl Microbiol Biotechnol 91:189-210 (2011) doi:10.1007/s00253-011-3308-1
  Wu JY et al. High-level expression of Escherichia coli NADPH-sulfite reductase: requirement for a cloned cysG plasmid to overcome limiting siroheme cofactor. J Bacteriol 173:325-33 (1991) PMID:1987123
